# Phosphonoformyl-CMP
KEGG compound C17945
Also called: CMP-5'-phosphonoformate

Properties
* Formula: C10H15N3O12P2
* Exact mass: 431.0131
* Mol weight: 431.19

Reactions
* Phosphonoformate + CTP <=> Phosphonoformyl-CMP + Diphosphate (R08867, EC 2.7.7.93)
* Phosphonoformyl-CMP + 3-Phospho-D-glycerate <=> 1-Carboxyvinyl carboxyphosphonate + CMP + Orthophosphate (R08887)

Pathways
* Phosphonate and phosphinate metabolism (map00440)
* Biosynthesis of secondary metabolites (map01110)

Cross-references
* PubChem: 96024166
